Organism: Burkholderia pseudomallei (strain 1710b)

Sub-pathway: lipid IV(A) from (3R)-3-hydroxytetradecanoyl-[acyl-carrier-protein] and UDP-N-acetyl-alpha-D-glucosamine
Step 1 of 6: Acyl-[acyl-carrier-protein]--UDP-N-acetylglucosamine O-acyltransferase, gene lpxA (BURPS1710b_2570), UniProt Q3JR41, EC 2.3.1.129
  a (3R)-hydroxyacyl-[ACP] + UDP-N-acetyl-alpha-D-glucosamine = a UDP-3-O-[(3R)-3-hydroxyacyl]-N-acetyl-alpha-D-glucosamine + holo-[ACP] [RHEA:67812]
  Location: Cytoplasm
  Evidence for the pathway: by sequence model
Step 2 of 6: UDP-3-O-acyl-N-acetylglucosamine deacetylase, gene lpxC (BURPS1710b_3537), UniProt Q3JNE6, EC 3.5.1.108
  a UDP-3-O-[(3R)-3-hydroxyacyl]-N-acetyl-alpha-D-glucosamine + H2O = a UDP-3-O-[(3R)-3-hydroxyacyl]-alpha-D-glucosamine + acetate [RHEA:67816]
  Cofactors: Zn(2+)
  Evidence for the pathway: by sequence model
Step 6 of 6: Tetraacyldisaccharide 4'-kinase, gene lpxK (BURPS1710b_1083), UniProt Q3JVA8, EC 2.7.1.130
  a lipid A disaccharide + ATP = a lipid IVA + ADP + H(+) [RHEA:67840]
  Function: Transfers the gamma-phosphate of ATP to the 4'-position of a tetraacyldisaccharide 1-phosphate intermediate (termed DS-1-P) to form tetraacyldisaccharide 1,4'-bis-phosphate (lipid IVA).
  Evidence for the pathway: by sequence model

Pathway: lipid IV(A) biosynthesis (glycolipid biosynthesis) in Burkholderia pseudomallei (strain 1710b).
